MNXR155526: Diacylglycerol acylhydrolase (14:0/16:1(9Z))

Reaction: 1,2-Diacyl-sn-glycerol(14:0/16:1(9Z)) (MNXM1091499) + H2O (WATER) = 1-acylglycerol (14:0) (MNXM1093332) + (9Z)-hexadecenoate (MNXM1107900)
Not balanced or not checked.

The same reaction in each source database:
- BiGG DAGAH_MYRS_HDE_c (Diacylglycerol acylhydrolase (14:0/16:1(9Z))): H+ + Hexadecenoate (n-C16:1) + 1-acylglycerol (14:0) = H2O H2O + 1,2-Diacyl-sn-glycerol(14:0/16:1(9Z))
